N-isobutyl-N-(4-methoxyphenylsulfonyl)glycylhydroxamic acid
organism not stated, Comparative Toxicogenomics Database, MeSH C500716

N-isobutyl-N-(4-methoxyphenylsulfonyl)glycylhydroxamic acid results in decreased activity of protein:
- MMP3 (PMID 12972402)
